5,7-dimethoxycoumarin
Mus musculus, Comparative Toxicogenomics Database, MeSH C037446

5,7-dimethoxycoumarin results in increased expression of protein:
- Hmbs, Mitf (PMID 19424591)

5,7-dimethoxycoumarin results in decreased phosphorylation of protein:
- Mapk1, Mapk3 (PMID 18202765)

5,7-dimethoxycoumarin results in increased phosphorylation of protein:
- Creb1 (PMID 19424591)

5,7-dimethoxycoumarin results in increased activity of protein:
- Tyr (PMID 19424591)

Interactions in context:
- 5,7-dimethoxycoumarin inhibits the reaction [[TNFSF11 protein co-treated with APP protein] results in increased expression of ACP5 mRNA] (PMID 37260315)
- 5,7-dimethoxycoumarin inhibits the reaction [[TNFSF11 protein co-treated with APP protein] results in decreased expression of CAT protein] (PMID 37260315)
- 5,7-dimethoxycoumarin inhibits the reaction [[TNFSF11 protein co-treated with APP protein] results in increased abundance of Reactive Oxygen Species] (PMID 37260315)
- 5,7-dimethoxycoumarin inhibits the reaction [[TNFSF11 protein co-treated with APP protein] results in increased expression of ATF4 protein] (PMID 37260315)
- 5,7-dimethoxycoumarin inhibits the reaction [[TNFSF11 protein co-treated with APP protein] results in increased expression of ATF6 protein] (PMID 37260315)
- 5,7-dimethoxycoumarin inhibits the reaction [[TNFSF11 protein co-treated with APP protein] results in increased expression of ATP6V0D2 mRNA] (PMID 37260315)
- 5,7-dimethoxycoumarin inhibits the reaction [[TNFSF11 protein co-treated with APP protein] results in increased expression of CTSK mRNA] (PMID 37260315)
- 5,7-dimethoxycoumarin inhibits the reaction [[TNFSF11 protein co-treated with APP protein] results in increased expression of DCSTAMP mRNA] (PMID 37260315)
- 5,7-dimethoxycoumarin inhibits the reaction [[TNFSF11 protein co-treated with APP protein] results in increased expression of FOS protein] (PMID 37260315)
- 5,7-dimethoxycoumarin inhibits the reaction [[TNFSF11 protein co-treated with APP protein] results in increased expression of NFATC1 protein] (PMID 37260315)
- 5,7-dimethoxycoumarin inhibits the reaction [Dextran Sulfate results in increased expression of IFNG mRNA] (PMID 35889507)
- 5,7-dimethoxycoumarin inhibits the reaction [Dextran Sulfate results in increased expression of IL17A mRNA] (PMID 35889507)
- 5,7-dimethoxycoumarin inhibits the reaction [Dextran Sulfate results in increased expression of IL2 mRNA] (PMID 35889507)
- 5,7-dimethoxycoumarin results in increased phosphorylation of and results in decreased activity of MAP2K1 protein (PMID 19424591)
- 5,7-dimethoxycoumarin results in increased phosphorylation of and results in decreased activity of MAP2K2 protein (PMID 19424591)
- 5,7-dimethoxycoumarin inhibits the reaction [Dextran Sulfate results in increased phosphorylation of MAPK1 protein] (PMID 35889507)
- 5,7-dimethoxycoumarin inhibits the reaction [Dextran Sulfate results in increased phosphorylation of MAPK3 protein] (PMID 35889507)
- 5,7-dimethoxycoumarin inhibits the reaction [Vincristine results in increased secretion of TNF protein] (PMID 37920212)

Effects on cell and tissue processes:
- 5,7-dimethoxycoumarin results in increased dendrite morphogenesis, in Cell Line, Tumor (PMID 18202765)
- 5,7-dimethoxycoumarin inhibits the reaction [[Vincristine affects L-ascorbic acid metabolic process] which results in decreased abundance of Ascorbic Acid], in Frontal Lobe (PMID 37920212)
- 5,7-dimethoxycoumarin results in increased negative regulation of cell population proliferation, in Cell Line, Tumor (PMID 18202765)
- 5,7-dimethoxycoumarin results in increased negative regulation of G0 to G1 transition, in Cell Line, Tumor (PMID 18202765)
- 5,7-dimethoxycoumarin results in increased positive regulation of cell differentiation, in Cell Line, Tumor (PMID 18202765)
- 5,7-dimethoxycoumarin inhibits the reaction [Dextran Sulfate results in increased positive regulation of cytokine production involved in inflammatory response], in Intestines (PMID 35889507)
- 5,7-dimethoxycoumarin results in increased positive regulation of melanin biosynthetic process, in Cell Line, Tumor (PMID 18202765)
- 5,7-dimethoxycoumarin inhibits the reaction [[TNFSF11 protein co-treated with APP protein] results in increased positive regulation of osteoclast differentiation], in RAW 264.7 Cells (PMID 37260315)
- 5,7-dimethoxycoumarin inhibits the reaction [[[Vincristine affects regulation of neurotransmitter secretion] which affects positive regulation of serotonin secretion] which results in increased secretion of and results in increased abundance of Serotonin], in Frontal Lobe, Hippocampus (PMID 37920212)
- 5,7-dimethoxycoumarin inhibits the reaction [Dextran Sulfate results in increased positive regulation of T cell activation], in Intestines, T-Lymphocytes (PMID 35889507)
- 5,7-dimethoxycoumarin inhibits the reaction [[Vincristine affects regulation of neurotransmitter secretion] which affects the abundance of Hypoxanthine], in Frontal Lobe (PMID 37920212)
- 5,7-dimethoxycoumarin inhibits the reaction [[Vincristine affects regulation of neurotransmitter secretion] which affects the abundance of Inosine], in Frontal Lobe, Hippocampus (PMID 37920212)
- 5,7-dimethoxycoumarin inhibits the reaction [[Vincristine affects regulation of neurotransmitter secretion] which affects the secretion of and affects the abundance of Adenosine], in Frontal Lobe (PMID 37920212)
- 5,7-dimethoxycoumarin inhibits the reaction [[Vincristine affects regulation of neurotransmitter secretion] which affects the secretion of and affects the abundance of Dopamine], in Frontal Lobe, Hippocampus (PMID 37920212)
- 5,7-dimethoxycoumarin inhibits the reaction [Vincristine results in increased sensory perception of pain], in Tail (PMID 37920212)
- Ondansetron inhibits the reaction [5,7-dimethoxycoumarin inhibits the reaction [Vincristine results in increased sensory perception of pain]], in Tail (PMID 37920212)
